MNXR121080: reaction in the MetaNetX namespace

Reaction: 3-methyl-butane-1,3-diol (MNXM164252) + NADP(+) (MNXM5) + H2O (WATER) = H(+) (MNXM1) + 2-methylbutan-2-ol (MNXM42002) + O2 (MNXM735438) + NADPH (MNXM738702)
Mass and charge balanced.
Compounds:
- 3-methyl-butane-1,3-diol (MNXM164252; metacycM:CPD-19085), C5H12O2, charge 0, SMILES CC(C)(O)CCO
- NADP(+) (MNXM5; chebi:58349), C21H25N7O17P3, charge -3, SMILES NC(=O)C1=CC=C[N+]([C@@H]2O[C@H](COP(=O)([O-])OP(=O)([O-])OC[C@H]3O[C@@H](N4C=NC5=C4N=CN=C5N)[C@H](OP(=O)([O-])[O-])[C@@H]3O)[C@@H](O)[C@H]2O)=C1
- H2O (WATER; mnx:WATER), H2O, charge 0, SMILES [H]O[H]
- H(+) (MNXM1; mnx:PROTON), H, charge 1, SMILES [H+]
- 2-methylbutan-2-ol (MNXM42002; chebi:132750), C5H12O, charge 0, SMILES CCC(C)(C)O
- O2 (MNXM735438; chebi:15379), O2, charge 0, SMILES O=O
- NADPH (MNXM738702; chebi:57783), C21H26N7O17P3, charge -4, SMILES NC(=O)C1=CN([C@@H]2O[C@H](COP(=O)([O-])OP(=O)([O-])OC[C@H]3O[C@@H](N4C=NC5=C4N=CN=C5N)[C@H](OP(=O)([O-])[O-])[C@@H]3O)[C@@H](O)[C@H]2O)C=CC1
EC numbers: 1.14.13.M41

The same reaction in each source database:
- MetaCyc RXN-17667: tert-amyl alcohol + dioxygen + NADPH + H+ = 3-methyl-butane-1,3-diol + NADP+ + H2O
- ModelSEED rxn45637: NADPH + O2 + H+ + 2-methyl-2-butanol = H2O + NADP + 3-methyl-1,3-butanediol
